Sources of one-carbon units
The complexity of the serine glycine one-carbon pathway in cancer. Miguel Reina-Campos, et al. J Cell Biol. 2020 Jan 6;219(1):e201907022. PMC7039202, Figure 2

Sources of one-carbon units. Routes of entry of one-carbon units from the catabolism of amino acids, from metabolic pathways that detoxify secondary toxic byproducts and from those that prevent degradation of folate species. Toxic byproducts are colored in red. Degraded folate species are colored in green. The asterisk and orange color denote mouse enzyme with function not conserved in humans.

Automatic matches of the figure's words to Homo sapiens gene names (unchecked): TDH, SHMT2, SHMT1, GCAT, AOC3, AOC2, GLDC, MTHFD1, MTHFD2, FTCD, MTHFD1L, AMDHD1, QDPR, UROC1, HAL, NAT1, AFMID, ADH5, TDO2
